8-hydroxywarfarin
Homo sapiens, Comparative Toxicogenomics Database, MeSH C101436

8-hydroxywarfarin results in decreased activity of protein:
- CYP2C9 (PMID 20429590)

8-hydroxywarfarin binds to protein:
- UGT2B7 (PMID 25393417)

Interactions in context:
- 8-hydroxywarfarin inhibits the reaction [[CYP2C9 protein results in increased hydroxylation of Warfarin] which results in increased chemical synthesis of 7-hydroxywarfarin] (PMID 20429590)
